Pathway: D-glycero-D-manno-heptose 7-phosphate biosynthesis
Organism: Shewanella halifaxensis (strain HAW-EB4)

Class: Carbohydrate biosynthesis

Sub-pathway: D-glycero-alpha-D-manno-heptose 7-phosphate and D-glycero-beta-D-manno-heptose 7-phosphate from sedoheptulose 7-phosphate
Step 1 of 1: Phosphoheptose isomerase, gene gmhA (Shal_4070), UniProt B0TL65, EC 5.3.1.28
  2 D-sedoheptulose 7-phosphate = D-glycero-alpha-D-manno-heptose 7-phosphate + D-glycero-beta-D-manno-heptose 7-phosphate [RHEA:27489]
  Cofactors: Zn(2+)
  Location: Cytoplasm
  Evidence for the pathway: by sequence model
